Pathway: S-adenosyl-L-methionine biosynthesis
Organism: Dehalococcoides mccartyi (strain CBDB1)

Class: Amino-acid biosynthesis

Sub-pathway: S-adenosyl-L-methionine from L-methionine
Step 1 of 1: S-adenosylmethionine synthase, gene metK (cbdbA476), UniProt Q3ZZN7, EC 2.5.1.6
  L-methionine + ATP + H2O = S-adenosyl-L-methionine + phosphate + diphosphate [RHEA:21080]
  Cofactors: Mg(2+), K(+)
  Location: Cytoplasm
  Evidence for the pathway: by sequence model
